PCAT7 (Homo sapiens): relations recorded in Comparative Toxicogenomics Database
This database curates links between chemicals and genes. Its gene-to-gene pairs are inferred by rule, often only because both genes are linked to the same chemical, so the cited papers may not show a direct effect.

PCAT7 has its expression controlled by NOG [PMID 27188386].
PCAT7 is affected by acrylamide [PMID 32763439]; dorsomorphin [PMID 27188386]; phenylmercury acetate [PMID 27188386]; sodium arsenite [PMID 34032870]; tebuconazole [PMID 30458266].